MNXR129744: glutamate--cysteine ligase

Reaction: alpha-Aminoethylglutarate (MNXM163730) + ATP (MNXM3) + L-cysteine (MNXM738068) = alpha-Aminoethylglutaryl-L-cysteine (MNXM166939) + ADP (MNXM40333) + phosphate (MNXM9)
Not balanced or not checked.
Compounds:
- alpha-Aminoethylglutarate (MNXM163730; sabiorkM:25369), C6H11NO4, charge 0, SMILES NCC(CCC(=O)O)C(=O)O
- ATP (MNXM3; chebi:30616), C10H12N5O13P3, charge -4, SMILES NC1=NC=NC2=C1N=CN2[C@@H]1O[C@H](COP(=O)([O-])OP(=O)([O-])OP(=O)([O-])[O-])[C@@H](O)[C@H]1O
- L-cysteine (MNXM738068; chebi:35235), C3H7NO2S, charge 0, SMILES [NH3+][C@@H](CS)C(=O)[O-]
- alpha-Aminoethylglutaryl-L-cysteine (MNXM166939; sabiorkM:25390)
- ADP (MNXM40333; chebi:456216), C10H12N5O10P2, charge -3, SMILES NC1=NC=NC2=C1N=CN2[C@@H]1O[C@H](COP(=O)([O-])OP(=O)([O-])[O-])[C@@H](O)[C@H]1O
- phosphate (MNXM9; chebi:43474), HO4P, charge -2, SMILES [H]OP(=O)([O-])[O-]
EC numbers: 6.3.2.2 (glutamate--cysteine ligase)

The same reaction in each source database:
- SABIO-RK 10469: ATP + L-Cysteine + alpha-Aminoethylglutarate = ADP + Phosphate + alpha-Aminoethylglutaryl-L-cysteine
